ELMOD1 (ELMO/CED-12 domain containing 1)
Signalling relations curated in SPIKE. Organism: Homo sapiens.

Interacts with: THG1L (Y2H) [PMID 16189514]